Relations of Homo sapiens NEFL in PhosphoSitePlus, through Pathway Commons

NEFL has its phosphorylation controlled by CDK5 [PMID 16452125, 20860994]; MAPK1 [PMID 16452125, 20860994].